A KEGG ortholog group

[Diseases]
Multiple mitochondrial dysfunctions syndrome (H01894)

[Functional classification]
KEGG Orthology (KO) > Brite Hierarchies > Protein families: metabolism > Peptidases and inhibitors
KEGG Orthology (KO) > Brite Hierarchies > Protein families: genetic information processing > Mitochondrial biogenesis
Enzymes > 3. Hydrolases > 3.4  Acting on peptide bonds (peptidases) > 3.4.24  Metalloendopeptidases > 3.4.24.64  mitochondrial processing peptidase
Peptidases and inhibitors > Metallo peptidases > Family M16: pitrilysin family
Mitochondrial biogenesis > Mitochondrial protein import machinery > Matrix > Other matrix factors

The ortholog described above: mitochondrial-processing peptidase subunit beta
KEGG ortholog K17732
Symbol: PMPCB, MAS1
EC: 3.4.24.64

[Genes in model organisms]
Homo sapiens (human): PMPCB
Mus musculus (house mouse): Pmpcb
Drosophila melanogaster (fruit fly): UQCR-C1
Caenorhabditis elegans (nematode): ucr-1, mppb-1
Saccharomyces cerevisiae (budding yeast): MAS1
Arabidopsis thaliana (thale cress): MPPBETA
Rattus norvegicus (rat): Pmpcb
Danio rerio (zebrafish): pmpcb
Schizosaccharomyces pombe (fission yeast): qcr1
Oryza sativa japonica (Japanese rice): 4325930, 4332040

[References]
Witte C et al. MAS1, a gene essential for yeast mitochondrial assembly, encodes a subunit of the mitochondrial processing protease. EMBO J 7:1439-47 (1988) PMID:3044780
Koutnikova H et al. Maturation of wild-type and mutated frataxin by the mitochondrial processing peptidase. Hum Mol Genet 7:1485-9 (1998) PMID:9700204
